Kinetic measurements of one enzymatic reaction
Homo sapiens: 1-acylglycerol-3-phosphate O-acyltransferase (EC 2.3.1.51), LCLAT1 (Q6UWP7). Source: The microsomal cardiolipin remodeling enzyme acyl-CoA lysocardiolipin acyltransferase is an acyltransferase of multiple anionic lysophospholipids (PMID 19075029).
  - forward direction; recombinant; pH 7.5, 22 °C; concentration(unknown compound) 0.05 mg/ml, Vmax 9.19e-05 mol s^-1 g^-1, Km(Oleoyl-CoA) 5.4e-05 M, concentration(1-Palmitoyl-2-lysophosphatidylglycerol) 0.0002 M, Vmax/Km(Oleoyl-CoA) 1.702 l g^-1 s^-1

Reaction: Oleoyl-CoA + 1-Palmitoyl-2-lysophosphatidylglycerol <-> Coenzyme A + 1-Palmitoyl-2-oleoyl phosphatidylglycerol (SABIO-RK)